Genome polyprotein (UniProt P18356, HMDBP14233)

Organism: Dengue virus 2 Thailand/PUO-218/1980
Specific function: Prevents premature fusion activity of envelope proteins in trans-Golgi by binding to envelope protein E at pH6.0. After virion release in extracellular space, gets dissociated from E dimers.Acts as a chaperone for envelope protein E during intracellular virion assembly by masking and inactivating envelope protein E fusion peptide. prM is the only viral peptide matured by host furin in the trans-Golgi network probably to avoid catastrophic activation of the viral fusion activity in acidic Golgi compartment prior to virion release. prM-E cleavage is inefficient, and many virions are only partially matured. These uncleaved prM would play a role in immune evasion.May play a role in virus budding. Exerts cytotoxic effects by activating a mitochondrial apoptotic pathway through M ectodomain. May display a viroporin activity.Binds to host cell surface receptor and mediates fusion between viral and cellular membranes. Envelope protein is synthesized in the endoplasmic reticulum in the form of heterodimer with protein prM. They play a role in virion budding in the ER, and the newly formed immature particle is covered with 60 spikes composed of heterodimer between precursor prM and envelope protein E. The virion is transported to the Golgi apparatus where the low pH causes dissociation of PrM-E heterodimers and formation of E homodimers. prM-E cleavage is inefficient, and many virions are only partially matured. These uncleaved prM would play a role in immune evasion.Involved in immune evasion, pathogenesis and viral replication. Once cleaved off the polyprotein, is targeted to three destinations: the viral replication cycle, the plasma membrane and the extracellular compartment. Essential for viral replication. Required for formation of the replication complex and recruitment of other non-structural proteins to the ER-derived membrane structures. Excreted as a hexameric lipoparticle that plays a role against host immune response. Antagonizing the complement function. Binds to the host macrophages and dendritic cells. Inhibits signal transduction originating from Toll-like receptor 3 (TLR3).Disrupts the host endothelial glycocalyx layer of host pulmonary microvascular endothelial cells, inducing degradation of sialic acid and shedding of heparan sulfate proteoglycans. NS1 induces expression of sialidases, heparanase, and activates cathepsin L, which activates heparanase via enzymatic cleavage. These effects are probably linked to the endothelial hyperpermeability observed in severe dengue disease.
Domains: Flavi_glycop_C (PF02832), Flavi_glycoprot (PF00869), Flavi_M (PF01004), Flavi_propep (PF01570)

Gene Ontology:
Biological process: fusion of virus membrane with host endosome membrane; clathrin-dependent endocytosis of virus by host cell; virion attachment to host cell
Cellular component: host cell endoplasmic reticulum membrane; integral to membrane; virion membrane; viral envelope; extracellular region; viral nucleocapsid
Molecular function: protein dimerization activity

References:
PMID 3385407, PMID 18004779, PMID 18264114, PMID 19759134